Protein: carC
Species: Dictyostelium discoideum
Database: Gene Ontology annotations (dictyBase)
Regulator gene: DDB_G0277829, G-protein-coupled receptor

Regulated targets (1):
- rapA (P18613), Ras GTPase: target of GTPase activator activity, direct assay, during or as part of post-translational protein targeting to membrane, translocation, PMID 21103944
